Relations of Homo sapiens NKX2-8 in Comparative Toxicogenomics Database, through Pathway Commons

NKX2-8 is affected by 2,3,7,8-tetrachlorodibenzodioxine [PMID 21296121]; 5-aza-2'-deoxycytidine [PMID 17908484]; N(alpha)-methyl-L-tryptophan [PMID 31054353]; S-(1,2-dichlorovinyl)-L-cysteine [PMID 35811015]; aflatoxin B1 [PMID 27153756, 28458013]; benzo[a]pyrene [PMID 27901495]; iron dichloride [PMID 35984750]; lipopolysaccharide [PMID 35811015]; sodium arsenite [PMID 34032870]; triclosan [PMID 30510588]; valproic acid [PMID 25979313, 29154799].